Pathway figure: Model for the hormonal control of branching in pea integrating the function of PsBRC1 in the axillary bud and the auxin transport canalization-based model (Domagalska and )
Paper: The Pea TCP Transcription Factor PsBRC1 Acts Downstream of Strigolactones to Control Shoot Branching. Nils Braun, et al. Plant Physiol. 2012 Jan;158(1):225-238. PMC3252107, F6

Caption: Model for the hormonal control of branching in pea integrating the function of PsBRC1 in the axillary bud and the auxin transport canalization-based model (Domagalska and ). PsBRC1 integrates the SL and CK pathways to control bud outgrowth. CK also increases bud growth via a PsBRC1-independent pathway. Auxin maintains RMS1 transcript levels, and hence SL synthesis, and down-regulates CK levels. The RMS2-dependent feedback, which up-regulates SL biosynthesis and down-regulates xylem CK, is activated when there is a lack of SL signaling via RMS4 and may be independent of PsBRC1. SLs reduce PIN accumulation to the plasma membrane via RMS4 but independently of PsBRC1 and, by reducing the effectiveness of the canalization feedback loop, enhance the competition between active buds.
